Acarbose
Mus musculus, Comparative Toxicogenomics Database, MeSH D020909

Acarbose results in decreased activity of protein:
- Mgam (PMID 17585022)

Acarbose results in decreased expression of mRNA:
- Tnf (PMID 20703014)

Interactions in context:
- SQSTM1 affects the susceptibility to Acarbose (PMID 19207582)
- Acarbose inhibits the reaction [Oxygen deficiency results in increased expression of TNF mRNA] (PMID 20703014)

Effects on cell and tissue processes:
- Acarbose results in decreased response to oxidative stress, in Heart Ventricles, Myocardium (PMID 20703014)
